EPHA7 (EPH receptor A7)
Signalling relations curated in SPIKE. Organism: Homo sapiens.

- Member of: RTKs (family)
- Interacts with: AFDN (Y2H) [PMID 9707552]; EFNA1 (IP) [PMID 16189514]